Reaction: 9-O-Acetylated GT3 (homo sapiens) (MNXM6988) [side 1] = 9-O-Acetylated GT3 (homo sapiens) (MNXM6988) [side 2]
Mass and charge balanced. Transport between compartments.
Compounds:
- 9-O-Acetylated GT3 (homo sapiens) (MNXM6988; biggM:oagt3_hs)

The same reaction in each source database:
- BiGG: 9-O-Acetylated GT3 (homo sapiens) [model boundary] = 9-O-Acetylated GT3 (homo sapiens) [extracellular]
- BiGG: 9-O-Acetylated GT3 (homo sapiens) [extracellular] = 9-O-Acetylated GT3 (homo sapiens) [cytosol]
- BiGG: 9-O-Acetylated GT3 (homo sapiens) [Golgi] = 9-O-Acetylated GT3 (homo sapiens) [cytosol]

Names: 9-O-Acetylated GT3 (homo sapiens) exchange; Oagt3 hs transport; Oagt3 hs intracellular transport

Source identifiers: BiGG EX_oagt3_hs_e, BiGG OAGT3te, BiGG OAGT3tg
MetaNetX MNXR102106
